Reaction: (Gal)3(GlcNAc)2(S)2 (MNXM174027) + sulfate (MNXM58) = (Gal)3(GlcNAc)2(S)3 (MNXM174028) + H2O (WATER)
Not balanced or not checked.
Compounds:
- (Gal)3(GlcNAc)2(S)2 (MNXM174027; seedM:cpd21724)
- sulfate (MNXM58; chebi:16189), O4S, charge -2, SMILES O=S(=O)([O-])[O-]
- (Gal)3(GlcNAc)2(S)3 (MNXM174028; seedM:cpd21723)
- H2O (WATER; mnx:WATER), H2O, charge 0, SMILES [H]O[H]

The same reaction in each source database:
- ModelSEED: H2O + (Gal)3(GlcNAc)2(S)3 = Sulfate + (Gal)3(GlcNAc)2(S)2

Names: N-acetyl-D-galactosamine 6-sulfate 6-sulfohydrolase

Source identifiers: ModelSEED rxn39865
MetaNetX MNXR183221
